# PCDHB12
Organism: Homo sapiens
Protein name: Protocadherin beta-12

Ligands in cell-cell communication lists:
1. PCDHB12 (Protocadherin beta-12): listed by CellChatDB v2, ConnectomeDB2025; PCDH signalling; cell-cell contact; inferred from the human pair; PMID 35253643, 32694982, 25171406